TFDP3 (transcription factor Dp family, member 3)
Signalling relations curated in SPIKE. Organism: Homo sapiens.

- Member of: E2Fs/E2Fs inhibitors (family)